Organism: Lactobacillus gasseri (strain ATCC 33323 / DSM 20243 / BCRC 14619 / CIP 102991 / JCM 1131 / KCTC 3163 / NCIMB 11718 / NCTC 13722 / AM63)

Sub-pathway: CoA from (R)-pantothenate
Step 4 of 5: Phosphopantetheine adenylyltransferase, gene coaD (LGAS_1177), UniProt Q042S6, EC 2.7.7.3
  (R)-4'-phosphopantetheine + ATP + H(+) = 3'-dephospho-CoA + diphosphate [RHEA:19801]
  Cofactors: Mg(2+)
  Location: Cytoplasm
  Evidence for the pathway: by sequence model

Pathway: coenzyme A biosynthesis (cofactor biosynthesis) in Lactobacillus gasseri (strain ATCC 33323 / DSM 20243 / BCRC 14619 / CIP 102991 / JCM 1131 / KCTC 3163 / NCIMB 11718 / NCTC 13722 / AM63).
